Mir16-1 (MGI:MGI:2676843)
GO-CAM causal activity model. Organism: Mus musculus.

Annotated activities:
- Mir16-1 acts causally upstream of or within response to wounding [PMID 24205035]
- Mir16-1 acts causally upstream of or within BMP signaling pathway [PMID 19520079]
- Mir16-1 acts causally upstream of or within cellular response to leukemia inhibitory factor [PMID 20439489]
- Mir16-1 acts causally upstream of or within regulation of cell cycle [PMID 17941951]
- Mir16-1 acts causally upstream of or within response to oxygen levels [PMID 18723672]
- Mir16-1 acts causally upstream of or within sensory perception of sound [PMID 23646144]
- Mir16-1 acts causally upstream of or within ossification [PMID 25751060]
- Mir16-1 acts causally upstream of or within response to bacterium [PMID 24205035]
Other statements:
- Mir16-1 (located in extracellular exosome) [PMID 24205035]
- Mir16-1 (part of RISC complex) [PMID 24205035]